Candidate Homo sapiens genes, from OCR of the figure and alias matching: PSEN1, ADAM10, BACE1, GGA3, ARF6, APP, SNX17, PICALM, CD2AP, PSEN2, GGA1, BIN1, VAMP2, VAMP3

Caption: Spatial regulation of non-amyloidogenic and amyloidogenic processing of APP. Dysregulated amyloid precursor protein (APP) trafficking and processing underlies the most prominent hallmark of disease in AD affected areas, represented by an abundance of Aβ soluble oligomers, fibrils and plaques. Non-amyloidogenic processing starts with APP shedding by ADAM10, mainly at the cell surface but as well in the trans-Golgi network []. Hereafter, the remaining carboxyterminal fragments (CTFs), C83, are processed by γ-secretase to produce harmless p3 peptides and an intracellular domain (inset a). In the amyloidogenic pathway (inset b for details), which occurs more dominantly in neurons, APP is cleaved first by BACE1 preferentially in endosomes. This endosomal encountering is spatially regulated as BACE1 and APP are found to follow distinct internalization itineraries, the former mediated through ARF6 and GGA3 []. C99 is further processed by γ-secretase in recycling and degradative endosomes. It is first cut at position 48 or 49 of the Aβ sequence (ε-cleavage), followed by a carboxypeptidase-like trimming every three amino acids. This results in the production of different Aβ peptides of which the longer ones, like Aβ42 and Aβ43, are more aggregation-prone. γ-Secretase assembly is thought to occur stepwise during ER-Golgi recycling []. Assembled PSEN1 complexes (PSEN1/γ) are active at the cell surface and in sorting/recycling endosomes, while PSEN2 complexes (PSEN2/γ) reside in late endosomes/lysosomes due to an aminoterminal sorting motif that selectively binds AP-1. PICALM may mediate internalization of PSEN1/γ, while CD2AP in neurons sorts APP into intraluminal vesicles of MVBs for degradation in lysosomes, instead of through secretase-mediated processing pathways. BIN1 intervenes in recycling BACE1 to the cell surface as well as to lysosomes. BACE1 and APP sorting between distinct compartments involves several other sorting proteins and adaptor complexes of which some are depicted in this figure: such as GGA1, SNX17, retromer and SorLA
Paper: Endo-lysosomal dysregulations and late-onset Alzheimer’s disease: impact of genetic risk factors. Zoë P. Van Acker, et al. Mol Neurodegener. 2019;14:20. PMC6547588, F1
Pathway figure: Spatial regulation of non-amyloidogenic and amyloidogenic processing of APP
